Class: enzyme

Ligands:
- Approved drug: dipyridamole (inhibitor, inhibition, selective; pIC50 5.1; human; PMID 9618252)
- PF-04957325 (inhibitor, inhibition, selective; pIC50 7.4; human; PMID 24687066)

Target: phosphodiesterase 8A
Family: Phosphodiesterases, 3',5'-cyclic nucleotide (PDEs)
Genes: human PDE8A; mouse Pde8a; rat Pde8a